Collagen type V trimer variant 2
Organism: Canis lupus familiaris
Complex Portal accession: CPX-4117
Also called: Type V collagen variant 2
Assembly: Heterotrimer

Form the fibrils of tendon, ligaments and bones, also present in skin. In bones the fibrils are mineralized with calcium hydroxyapatite.

Properties: Triple-helices consisting of about 1000 amino acids per chain forming a coiled coil structure. Each polypeptide forms a left-handed helix in which every third residue, glycine, comes into the centre of the superhelix. Propeptides (telopeptides) at both ends of the molecular precursor undergo highly complex fibrillogenesis but a significant globular region remains uncleaved. Type V collagens are located within heterotypic fibrils and might actually constitute the core of fibrils.

Gene Ontology: collagen type V trimer (GO:0005588); collagen fibril organization (GO:0030199); extracellular matrix structural constituent (GO:0005201)

Components:
COL5A1 (UniProt A0A8I3NPQ5), 1 copy
COL5A2 (UniProt A0A8I3PPP2), 1 copy
UniProt EBI-21183398, 1 copy

Evidence: biological system reconstruction evidence based on inference from background scientific knowledge used in manual assertion (ECO:0005547)
References: PMID 1916105, PMID 17876790, PMID 29853175